Organism: Synechococcus elongatus (strain ATCC 33912 / PCC 7942 / FACHB-805) (Anacystis nidulans R2)

Sub-pathway: dinitrogen from nitrate
Step 1 of 4: Nitrate reductase, gene narB (Synpcc7942_1235), UniProt P39458, EC 1.7.5.1
  nitrate + a quinol = a quinone + nitrite + H2O [RHEA:56144]
  Cofactors: [4Fe-4S] cluster, Mo-bis(molybdopterin guanine dinucleotide)
  Function: Nitrate reductase is a key enzyme involved in the first step of nitrate assimilation in plants, fungi and bacteria.

Pathway: nitrate reduction (denitrification) (nitrogen metabolism) in Synechococcus elongatus (strain ATCC 33912 / PCC 7942 / FACHB-805) (Anacystis nidulans R2).
